Pathway: L-threonine biosynthesis
Organism: Xanthomonas campestris pv. campestris (strain B100)

Class: Amino-acid biosynthesis

Sub-pathway: L-threonine from L-aspartate
Step 4 of 5: Homoserine kinase, gene thrB (xcc-b100_2088), UniProt B0RSK6, EC 2.7.1.39
  L-homoserine + ATP = O-phospho-L-homoserine + ADP + H(+) [RHEA:13985]
  Location: Cytoplasm
  Evidence for the pathway: by sequence model
